MNXR200827: steroid 17alpha-monooxygenase

Reaction: reduced [NADPH--hemoprotein reductase] (MNXM1090405) + a C21-steroid (MNXM1107669) + O2 (MNXM735438) = oxidized [NADPH--hemoprotein reductase] (MNXM1090406) + a 17alpha-hydroxy-C21-steroid (MNXM745422) + H2O (WATER)
Not balanced or not checked.
Compounds:
- reduced [NADPH--hemoprotein reductase] (MNXM1090405; rheaG:11964)
- a C21-steroid (MNXM1107669; chebi:61313), C21H36, charge 0, SMILES CCC1CCC2C3CCC4CCCCC4(C)C3CCC12C
- O2 (MNXM735438; chebi:15379), O2, charge 0, SMILES O=O
- oxidized [NADPH--hemoprotein reductase] (MNXM1090406; rheaG:11965)
- a 17alpha-hydroxy-C21-steroid (MNXM745422; chebi:138141), C21H36O, charge 0, SMILES CC[C@@]1(O)CCC2C3CCC4CCCCC4(C)C3CCC21C
- H2O (WATER; mnx:WATER), H2O, charge 0, SMILES [H]O[H]
EC numbers: 1.14.14.19 (steroid 17alpha-monooxygenase)

The same reaction in each source database:
- Rhea 65760: a C21-steroid + reduced [NADPH--hemoprotein reductase] + O2 = a 17alpha-hydroxy-C21-steroid + oxidized [NADPH--hemoprotein reductase] + H2O + H(+)
